unm_swuv37a (ZFIN:ZDB-GENE-150729-33)
Organism: Danio rerio
Type: Gene Ontology causal activity model

Annotated activities:
- ZDB-GENE-150729-33 acts causally upstream of or within digestive tract development [mutant phenotype: PMID 25824031]
- ZDB-GENE-150729-33 acts causally upstream of or within liver development [mutant phenotype: PMID 25824031]